Reaction: H+ + L-2,3-Dihydrodipicolinate + thio-NADPH <-> 2,3,4,5-Tetrahydrodipicolinate + thio-NADP+ (SABIO-RK)
MetaNetX Reaction: MNXR172840

Escherichia coli: 4-hydroxy-tetrahydrodipicolinate reductase (EC 1.17.1.8), dapB (P04036). Source: Expression, purification, and characterization of Escherichia coli dihydrodipicolinate reductase (PMID 7893644).
  H+ + thio-NADPH + L-2,3-Dihydrodipicolinate => 2,3,4,5-Tetrahydrodipicolinate + thio-NADP+; recombinant; pH 7.8, 25 °C; Km(thio-NADPH) 2.1e-06 ± 1.7e-06 M